Organism: Homo sapiens

Regulation collected from pathway and interaction resources:
1. POFUT1 (GDP-fucose protein O-fucosyltransferase 1) activates [this gene product] [SignaLink3; PMID 15380241, 23331499]
2. MYC (Myc proto-oncogene protein) activates [this gene product] [SPIKE; PMID 17093053]

Intercellular roles and location: ecm, extracellular, intracellular, secreted, transmembrane
NetPath pathways: Notch
SignaLink pathways: Notch

Target: MFNG
Identifier: O00587
Protein name: Beta-1,3-N-acetylglucosaminyltransferase manic fringe